Pathway figure: B Cell Lymphoma 2: A Potential Therapeutic Target for Cancer Therapy
Paper: B Cell Lymphoma 2: A Potential Therapeutic Target for Cancer Therapy. Manzar Alam, et al. Int J Mol Sci. 2021 Oct;22(19):10442. PMC8509036, F1
Text mining of the figure suggests these Homo sapiens genes: TNF, TRAF2, TRADD, FADD, BID, BAX, BAD

Caption: The intrinsic and extrinsic pathways of apoptosis. The two pathways that initiate apoptosis are the extrinsic (or death receptor initiated by ligand binding and subsequent activation of caspase-8) pathway and intrinsic pathway (driven by Bcl-2 family proteins, release cyt-c and activation of caspase-9) of apoptosis. Both pathways lead to a common apoptosis pathway by activating caspases-3, -6, and -7, triggering apoptosis. Bcl-2 family proteins are primarily localized to mitochondria and present on the ER and the perinuclear membrane in hematopoietic cells.
